Relations of Homo sapiens CD93 in PhosphoSitePlus, through Pathway Commons

CD93 has its phosphorylation controlled by SRC [PMID 18083107, 26848865].